Reaction: 6-hydroxycyclohex-1-ene-1-carbonyl-CoA hydro-lyase (cyclohexa-1,5-diene-1-carbonyl-CoA-forming)
KEGG reaction R05597

Equation
Cyclohexa-1,5-diene-1-carbonyl-CoA + H2O <=> 6-Hydroxycyclohex-1-ene-1-carbonyl-CoA

Compounds
  H2O (C00001, H2O)
  Cyclohexa-1,5-diene-1-carbonyl-CoA (C06322, C28H42N7O17P3S)
  6-Hydroxycyclohex-1-ene-1-carbonyl-CoA (C06749, C28H44N7O18P3S)

Substrate-product pairs
  Cyclohexa-1,5-diene-1-carbonyl-CoA / 6-Hydroxycyclohex-1-ene-1-carbonyl-CoA (RC03168)

Pathways
  Benzoate degradation (map00362)
  Metabolic pathways (map01100)
  Microbial metabolism in diverse environments (map01120)
  Degradation of aromatic compounds (map01220)

Modules
  Benzoyl-CoA degradation, benzoyl-CoA => 3-hydroxypimeloyl-CoA (M00541)

Enzymes
  4.2.1.103 cyclohexyl-isocyanide hydratase (EC 4.2.1.100)

Orthologs
  cyclohexa-1,5-dienecarbonyl-CoA hydratase (dch, K07537)

Cross-references
  RHEA: 21859
